FAN1: innate immunity interactions
Curated in InnateDB. Organism: Homo sapiens.

Complex of 4 interactors (physical association). anti bait coimmunoprecipitation, lymphoblastoid cell line, PMID 25135477
FANCD2 interacts with FAN1 (physical association). affinity chromatography technology, PMID 20603016; affinity chromatography technology, PMID 20603015; anti bait coimmunoprecipitation, lymphoblastoid cell line, PMID 25135477